TH (Homo sapiens): relations recorded in Comparative Toxicogenomics Database
Gene-to-gene relations here were derived automatically, often by joining two papers through a shared chemical. They need not mean that one gene acts on the other.

TH changes the state of CASP3 [PMID 10661506, 15198987, 17603292, 19815691, 21310168]; DRD1 [PMID 10661506, 12887611, 15985612, 19815691, 21310168]; DRD2 [PMID 10661506, 19439595, 19815691, 21310168]; DRD3 [PMID 10661506, 19815691, 21310168, 30102254, 31323226]; DRD4 [PMID 10661506, 19815691, 21310168, 30102254, 31323226]; GCLC [PMID 10661506, 19815691, 21310168, 23377617]; HTR3A [PMID 10661506, 17360702, 19815691, 21310168]; HTR3B [PMID 10661506, 17360702, 19815691, 21310168]; INS [PMID 10661506, 18645345, 19815691, 21310168]; MAPT [PMID 10661506, 16180106, 19815691, 21310168]; PARP1 [PMID 10661506, 15198987, 17603292, 19410601, 19815691, 21310168 and 2 more]; PTK2 [PMID 10661506, 17136323, 18194434, 19410601, 19815691, 21310168 and 2 more]; SLC18A2 [PMID 7912402, 10661506, 19815691, 21310168]; SOD1 [PMID 10661506, 19815691, 21310168, 23612299].
TH controls production of dopamine [PMID 10661506, 19815691, 21310168].
TH has its expression controlled by AKT1 [PMID 21856379]; BMP2 [PMID 20007850]; CDH8 [PMID 34259569]; CHRNA7 [PMID 17498763]; CNTF [PMID 17017122]; EEF1A2 [PMID 35594436]; ESR2; FGF8 [PMID 17085092]; IGF1 [PMID 27271280]; INS [PMID 26364587]; MT2A [PMID 34623211]; NRF1 [PMID 21856379]; PPARA [PMID 19710929]; PRKCD [PMID 25523949]; PRKN [PMID 25447324]; SHH [PMID 17085092]; TFAM [PMID 21856379]; TXN [PMID 24140863]; VDR [PMID 26210580].
TH is affected by 1-methyl-4-phenyl-1,2,3,6-tetrahydropyridine; 17beta-estradiol [PMID 14699072, 20404318, 27271280, 31614463]; 5-aza-2'-deoxycytidine [PMID 23441691]; 9-cis-retinoic acid [PMID 36805303]; Aflatoxin B2 alpha [PMID 30157460]; Arsenic Trioxide [PMID 11027660]; N-methyl-4-phenylpyridinium [PMID 19794909, 20007850, 23201480, 23665943, 24810058, 26056851 and 8 more]; Nicotine [PMID 1970506, 17498763, 29246838]; Resveratrol [PMID 23557933]; aflatoxin B1 [PMID 30157460]; aldehyde [PMID 25014914]; all-trans-retinoic acid [PMID 15464216, 17017122, 17085092, 24101030, 25614230, 26210580 and 5 more]; atrazine [PMID 23123945, 24863964, 25929836, 26075868, 26331294, 30084861 and 3 more]; benzo[a]pyrene [PMID 27901495, 35870112]; bisphenol A [PMID 16909604, 17689037, 19481886, 25181051, 27271280, 28079927 and 1 more]; butanal [PMID 26079696]; cadmium atom [PMID 21694771]; calcitriol [PMID 26210580]; chlorpyrifos [PMID 18812211, 22714038, 24793810, 29859868, 34259569]; colforsin daropate hydrochloride [PMID 14550852, 34897981]; curcumin [PMID 30463061, 31187328]; cyclosporin A [PMID 27989131]; cytarabine [PMID 21198554]; deltamethrin [PMID 16229977, 16673815, 27553674, 31683416]; fipronil [PMID 21296133].
TH is affected by ginsenoside Re [PMID 25523949]; lovastatin [PMID 20694854]; manganese(II) chloride [PMID 27913844, 29183790, 29778792]; methamphetamine [PMID 8931477, 9739098, 10773198, 10958525, 12871582, 15276877 and 22 more]; methyllycaconitine [PMID 17498763]; mevalonic acid [PMID 20694854]; mifepristone [PMID 17584828]; nickel dichloride [PMID 25614230]; paraquat [PMID 26498265]; pentanal [PMID 26079696]; phorbol 13-acetate 12-myristate [PMID 24101030]; piperazine [PMID 28874085]; pirinixic acid [PMID 19710929]; propanal [PMID 26079696]; prothioconazole [PMID 35048155]; tris(2-butoxyethyl) phosphate [PMID 29024780]; valproic acid [PMID 17963808, 25979313]; vorinostat [PMID 27188386]; zearalenone [PMID 24412706]; zonisamide [PMID 19199078, 20196486].